Nervonoyl-CoA (cpd16346) in ModelSEED biochemistry

formula C45H76N7O17P3S, charge -4, mass 1112.0; SMILES CCCCCCCC/C=C\CCCCCCCCCCCCCC(=O)SCCNC(=O)CCNC(=O)[C@H](O)C(C)(C)COP(=O)([O-])OP(=O)([O-])OC[C@H]1O[C@@H](n2cnc3c(N)ncnc32)[C@H](O)[C@@H]1OP(=O)([O-])[O-]; InChIKey QHZAQVTVYPHLKK-YVBAAGQKSA-J

Synonyms: (15Z)-tetracos-15-enoyl-CoA; (15Z)-tetracosenoyl-CoA; (15Z)-Tetracosenoyl-CoA; (15Z)-tetracosenoyl-coenzyme A(4-); (Z)-15-tetracosenoyl-CoA; 15cis-C24:1-CoA(4-); 15cis-nervonoyl-CoA(4-); 15cis-tetracosenoyl-CoA(4-)

KEGG C16532; MetaCyc CPD-14269; ChEBI 74128

Formed in:
- ATP + CoA + Nervonic acid <=> PPi + AMP + Nervonoyl-CoA (rxn19246, EC 6.2.1.3)
- NAD + CoA + (15Z)-tetracos-15-enal <=> NADH + H+ + Nervonoyl-CoA (rxn23548, EC 1.2.1.-)
- NADPH + H+ + (2E,15Z)-tetracosadienoyl-CoA => NADP + Nervonoyl-CoA (rxn50959)
Consumed in:
- H2O + Nervonoyl-CoA => CoA + H+ + Nervonic acid (rxn11723, EC 3.1.2.-)
- Sphinganine + Nervonoyl-CoA <=> CoA + H+ + N-(15Z-tetracosenoyl)-sphinganine (rxn50532)
- Sphingoid + Nervonoyl-CoA <=> CoA + H+ + N-(15Z-tetracosenoyl)-sphing-4-enine (rxn50609)
- H+ + Malonyl-CoA + Nervonoyl-CoA <=> CoA + CO2 + (17Z)-3-oxohexacosenoyl-CoA (rxn58091)
- Cholesterol + Nervonoyl-CoA <=> CoA + cholesteryl nervonate (rxn60709)